Organism: Homo sapiens
Source: UniProt tissue, tissue

Members (3):
1. KLRC1, KLRC2, KLRD1

Category: KLRD1-KLRC1